Pathway figure: Model unifying proteostasis in ER and cytoplasm of Plasmodium falciparum in mechanisms of artemisinin resistance
Paper: Mechanisms of artemisinin resistance in Plasmodium falciparum malaria. Niraja Suresh, et al. Curr Opin Pharmacol. 2018 Oct;42:46-54. PMC6314025, F3
Automatic matches of the figure's words to Homo sapiens gene names (unchecked): ELF2, EIF2A, PI3

Caption: Model unifying proteostasis in ER and cytoplasm of Plasmodium falciparum in mechanisms of artemisinin resistance. Pathways of protein quality control in the ER and the cytoplasm stimulate concerted mechanisms of protein translation, translocation, vesicular export and additional chaperone functions to enable proteostasis and thereby restore proper folding of proteins and their function in a cell. A model is proposed for proteostasis pathways to rescue Plasmodium falciparum parasites from artemisinin-induced protein damage, proteopathy and death. In artemisinin-resistant parasites, K13 mutations prevent binding, ubiquitinylation and degradation of PfPI3K (step 1, []). This leads to an increase in the kinase and thereby its lipid product, PI3P (step 2) causing expansion of homeostatic PI3P-vesicles of proteostasis from the ER (step 3, []) that may underlie a mechanism of autophagy. In addition, these vesicles contain BiP, a key component of the ROSC. BiP is usually bound to UPR transmembrane receptors, but under conditions of stress disassociates from the membrane and binds to misfolded proteins, shifting equilibrium away from and activating UPR receptors. In P. falciparum, the UPR receptor, ER transmembrane sensor protein-kinase R (PKR)-like ER kinase (PERK, also known as PK4) has been shown to phosphorylate elongation initiation factor 2a (eIF2a), leading to translational repression, and a reduction of general protein synthesis in artemisinin resistant parasites (step 4, [). Increase in BiP transcript levels in vivo artemisinin resistance (step 5) [], may reflect a response linked to steps 4 and 3. The T-complex protein 1 (TCP1) ring complex (TRiC) chaperone transcript also increased in in vivo artemisinin resistance [] may enable misfolded proteins in the cytoplasm to become properly folded (step 6) appears associated with step 3 []. In the ER-associated degradation (ERAD) pathway misfolded proteins bound and unfolded by BiP (step 5), are translocated to the cytoplasm, ubiquitinylated and degraded in the proteasome (through the ubiquitin-26S proteasome pathway (step 7). Misfolded proteins in the cytoplasm that are not rescued by TRiC maybe ubiquitinylated and targeted for degradation in the proteasome (step 8, []).
